Organism: Pseudomonas aeruginosa PAO1
Location: Cytoplasmic
Specific function: magnesium ion binding, thiamine pyrophosphate binding, catalytic activity

Protein: probable decarboxylase (PA2035)